Ortholog: sigma-54 dependent transcriptional regulator, tetracycline resistant transcriptional regulator
KEGG ortholog K18219
Symbol: txr

## Functional classification
* KEGG Orthology (KO) > Brite Hierarchies > Protein families: genetic information processing > Transcription factors
* Transcription factors > Prokaryotic type > Helix-turn-helix > Other families

## Cross-references
* COG: COG2204

## References
* Teo JW et al. Genetic determinants of tetracycline resistance in Vibrio harveyi. Antimicrob Agents Chemother 46:1038-45 (2002) PMID:11897587
